ModelSEED model template for human. Each reaction is followed by the functional roles that bring it into a model.

H2O + L-1-Lysophosphatidylethanolamine <=> Carboxylic acid + Glycerophosphoethanolamine (rxn02450; conditional)
H2O + Glycerophosphoethanolamine => H+ + Glycerol-3-phosphate + Aminoethanol (rxn01073; conditional)
  requires: Glycerophosphoryl diester phosphodiesterase (EC 3.1.4.46) OR Glycerophosphoryl diester phosphodiesterase, periplasmic (EC 3.1.4.46) OR glycerophosphocholine phosphodiesterase (EC 3.1.4.2) OR glycerophosphodiester phosphodiesterase (EC 3.1.4.46)
Aminoethanol => NH3 + Acetaldehyde (rxn00539; conditional)
  requires: Ethanolamine ammonia-lyase heavy chain (EC 4.3.1.7) OR Ethanolamine ammonia-lyase light chain (EC 4.3.1.7)
Acetaldehyde + Aminoethanol <=> Diethanolamine (rxn03682; conditional)
Trolamine <=> Acetaldehyde + Diethanolamine (rxn03683; conditional)
H2O + 1-Phosphatidyl-myo-inositol <=> Carboxylic acid + 1-Acylglycerophosphoinositol (rxn06364; conditional)
Acyl-CoA + 1-Acylglycerophosphoinositol => CoA + Phosphatidylinositol (rxn15902; gapfilling)
S-Adenosyl-L-methionine + Phosphatidyl-N-methylethanolamine <=> S-Adenosyl-homocysteine + H+ + Phosphatidyl-N-dimethylethanolamine (rxn06376; conditional)
S-Adenosyl-L-methionine + Phosphatidyl-N-dimethylethanolamine <=> S-Adenosyl-homocysteine + H+ + Lecithin (rxn05970; conditional)
Sterol + Lecithin <=> 2-Lysolecithin + Steryl ester (rxn06098; conditional)
H2O + 2-Lysolecithin <=> Carboxylic acid + Glycerophosphocholine (rxn01983; conditional)
H2O + Glycerophosphocholine => H+ + Glycerol-3-phosphate + Choline (rxn00758; conditional)
  requires: Glycerophosphoryl diester phosphodiesterase (EC 3.1.4.46) OR Glycerophosphoryl diester phosphodiesterase, periplasmic (EC 3.1.4.46) OR glycerophosphocholine phosphodiesterase (EC 3.1.4.2) OR glycerophosphodiester phosphodiesterase (EC 3.1.4.46)
NAD + Glycerol-3-phosphate <=> NADH + H+ + Glycerone-phosphate (rxn00611; conditional)
  requires: Glycerol-3-phosphate dehydrogenase [NAD(P)+] (EC 1.1.1.94) OR glycerol-3-phosphate dehydrogenase (NAD+) (EC 1.1.1.8) OR glycerol-3-phosphate dehydrogenase [NAD(P)+] (EC 1.1.1.94)
FAD + Glycerol-3-phosphate <=> Glycerone-phosphate + FADH2 (rxn00616; conditional)
  requires: Anaerobic glycerol-3-phosphate dehydrogenase subunit B (EC 1.1.5.3) OR Aerobic glycerol-3-phosphate dehydrogenase (EC 1.1.5.3) OR Anaerobic glycerol-3-phosphate dehydrogenase subunit A (EC 1.1.5.3) OR glycerol-3-phosphate dehydrogenase (EC 1.1.5.3)
NADP + Glycerol-3-phosphate <=> NADPH + H+ + Glycerone-phosphate (rxn00612; conditional)
  requires: Glycerol-3-phosphate dehydrogenase [NAD(P)+] (EC 1.1.1.94) OR glycerol-3-phosphate dehydrogenase [NAD(P)+] (EC 1.1.1.94)
Glycerone-phosphate + Acyl-CoA <=> CoA + Acylglycerone phosphate (rxn05919; conditional)
NAD + DL-Glyceryl 1-phosphate <=> NADH + H+ + Glycerone-phosphate (rxn15545; gapfilling)
NADP + DL-Glyceryl 1-phosphate <=> NADPH + H+ + Glycerone-phosphate (rxn15546; gapfilling)
Acyl-CoA + 1-Acyl-sn-glycero-3-phosphoserine => CoA + ps_BS (rxn15903; gapfilling)
Acyl-CoA + 1-Acyl-sn-glycero-3-phosphoglycerol => CoA + Phosphatidylglycerol (rxn15904; gapfilling)
2 Phosphatidylglycerol <=> Glycerol + Cardiolipin (rxn07267; conditional)
H2O + Cardiolipin <=> Fatty acid + Monolysocardiolipin (rxn15906; gapfilling)
Acyl-CoA + Monolysocardiolipin => CoA + Cardiolipin (rxn15905; gapfilling)
H2O + Phosphoethanolamine <=> Phosphate + NH3 + Acetaldehyde (rxn00538; conditional)
O2 + Glycerol-3-phosphate => H2O2 + Glycerone-phosphate (rxn00614; conditional)
  requires: Alpha-glycerophosphate oxidase (EC 1.1.3.21) OR glycerol-3-phosphate oxidase (EC 1.1.3.21)
H2O + CDPglycerol <=> CMP + 2 H+ + Glycerol-3-phosphate (rxn00620; conditional)
CTP + H+ + Glycerol-3-phosphate <=> PPi + CDPglycerol (rxn00621; conditional)
  requires: Glycerol-3-phosphate cytidylyltransferase (EC 2.7.7.39)
ATP + Choline <=> ADP + H+ + Phosphocholine (rxn00751; conditional)
CTP + H+ + Phosphocholine <=> PPi + CDPcholine (rxn01380; conditional)
CDPcholine + 1,2-Diacyl-sn-glycerol => CMP + H+ + Lecithin (rxn33407; gapfilling)
2-Lysolecithin + Fatty acid => H2O + Lecithin (rxn15169; gapfilling)
2-Lysolecithin + Acyl-CoA <=> CoA + Lecithin (rxn05968; conditional)
3-Lysolecithin + Fatty acid => H2O + Lecithin (rxn15170; gapfilling)
3-Lysolecithin + Acyl-CoA <=> CoA + Lecithin (rxn05969; conditional)
3beta-Hydroxysterol + Lecithin <=> 2-Lysolecithin + Steryl ester (rxn15302; gapfilling)
Acetyl-CoA + Choline <=> CoA + Acetylcholine (rxn00753; conditional)
H2O + Acetylcholine <=> Acetate + H+ + Choline (rxn00754; conditional)
H2O + Phosphocholine <=> Phosphate + Choline (rxn04684; conditional)
ATP + Aminoethanol <=> ADP + H+ + Phosphoethanolamine (rxn01071; conditional)
S-Adenosyl-L-methionine + Phosphoethanolamine <=> S-Adenosyl-homocysteine + H+ + N-Methylethanolamine phosphate (rxn01478; conditional)
S-Adenosyl-L-methionine + N-Methylethanolamine phosphate <=> S-Adenosyl-homocysteine + H+ + Phosphodimethylethanolamine (rxn04681; conditional)
CTP + H+ + Phosphoethanolamine <=> PPi + CDPethanolamine (rxn01479; conditional)
L-Serine + CDPethanolamine <=> CMP + H+ + Serine phosphoethanolamine (rxn01865; conditional)
H2O + Serine phosphoethanolamine <=> L-Serine + H+ + Phosphoethanolamine (rxn02026; conditional)
H2O + Phosphoethanolamine <=> Phosphate + Aminoethanol (rxn04683; conditional)
Geranylgeranyl diphosphate + sn-3-O-(Geranylgeranyl)glycerol 1-phosphate <=> PPi + 2,3-Bis-O-(geranylgeranyl)glycerol 1-phosphate (rxn03114; conditional)
S-Adenosyl-L-methionine + Phosphodimethylethanolamine <=> S-Adenosyl-homocysteine + H+ + Phosphocholine (rxn04682; conditional)
H+ + Glycerol-3-phosphate + Acyl-CoA <=> CoA + 1-Acyl-sn-glycerol 3-phosphate (rxn05901; conditional)
NADP + 1-Acyl-sn-glycerol 3-phosphate <=> NADPH + 2 H+ + Acylglycerone phosphate (rxn06233; conditional)
  requires: acylglycerone-phosphate reductase (EC 1.1.1.101)
Glycerol-3-phosphate + Acyl-CoA <=> CoA + 2-Acyl-sn-glycerol 3-phosphate (rxn07173; conditional)
Glycerol-3-phosphate + Geranylgeranyl diphosphate <=> PPi + sn-3-O-(Geranylgeranyl)glycerol 1-phosphate (rxn11998; conditional)
H2O + 3-Lysolecithin <=> Glycerophosphocholine + Fatty acid (rxn15365; gapfilling)
H+ + 5-Methylthioadenosine + Diacylglycerylhomoserine => S-Adenosyl-L-methionine + 1,2-Diacyl-sn-glycerol (rxn15942; gapfilling)
3 S-Adenosyl-L-methionine + Diacylglycerylhomoserine <=> 3 S-Adenosyl-homocysteine + 3 H+ + Diacylglyceryl-N,N,N-trimethylhomoserine (rxn15943; gapfilling)
CTP + 1,2-Diacyl-sn-glycerol <=> H+ + CDP + 1,2-diacyl-sn-glycerol 3-phosphate (rxn16789; gapfilling)
L-Serine + CDP-2,3-bis-O-(geranylgeranyl)-sn-glycerol => CMP + H+ + archaetidylserine (rxn25971; gapfilling)
H2O + Lecithin => H+ + Phosphocholine + 1,2-Diacyl-sn-glycerol (rxn33778; gapfilling)

Name of this pathway: Glycerophospholipid metabolism